Ubiquinone biosynthesis in Campylobacter jejuni subsp. jejuni serotype O:2 (strain ATCC 700819 / NCTC 11168)

Class: Cofactor biosynthesis

Member: Ubiquinone/menaquinone biosynthesis C-methyltransferase UbiE, gene ubiE (Cj0324), UniProt Q9PIH5, EC 2.1.1.163, 2.1.1.201
  a 2-demethylmenaquinol + S-adenosyl-L-methionine = a menaquinol + S-adenosyl-L-homocysteine + H(+) [RHEA:42640]
  a 2-methoxy-6-(all-trans-polyprenyl)benzene-1,4-diol + S-adenosyl-L-methionine = a 5-methoxy-2-methyl-3-(all-trans-polyprenyl)benzene-1,4-diol + S-adenosyl-L-homocysteine + H(+) [RHEA:28286]
  Function: Methyltransferase required for the conversion of demethylmenaquinol (DMKH2) to menaquinol (MKH2) and the conversion of 2-polyprenyl-6-methoxy-1,4-benzoquinol (DDMQH2) to 2-polyprenyl-3-methyl-6-methoxy-1,4-benzoquinol (DMQH2).
  Evidence for the pathway: by sequence model
